# RORC
Organism: Homo sapiens
Protein name: Nuclear receptor ROR-gamma

Ligands in cell-cell communication lists:
1. Cholesterol: listed by MEBOCOST, MetaLinksDB; metabolite nuclear receptor; metabolite activation
2. Cholesterol (made or released through CEL): listed by CellChatDB v2, CellPhoneDB v5; Cholesterol signalling; non-protein signaling; Signaling by Cholesterol; ligand-receptor
3. Cholesterol (made or released through DHCR24): listed by CellChatDB v2, CellPhoneDB v5; Cholesterol signalling; non-protein signaling; Signaling by Cholesterol/Desmosterol; ligand-receptor
4. Cholesterol (made or released through DHCR7): listed by CellChatDB v2, CellPhoneDB v5; Cholesterol signalling; non-protein signaling; Signaling by Cholesterol/Desmosterol; ligand-receptor
5. Cholesterol (made or released through LIPA): listed by CellChatDB v2, CellPhoneDB v5; Cholesterol signalling; non-protein signaling; Signaling by Cholesterol; ligand-receptor
6. 20alpha-Hydroxycholesterol: listed by MetaLinksDB; metabolite binding; score 800
7. 22b-Hydroxycholesterol: listed by MetaLinksDB; metabolite binding; score 800
8. 24-Hydroxycholesterol: listed by MetaLinksDB; metabolite binding; score 655
9. 7alpha-Hydroxycholesterol: listed by MetaLinksDB; metabolite binding; score 655
10. 7beta-Hydroxycholesterol: listed by MetaLinksDB; metabolite binding; score 655
11. CEL (Bile salt-activated lipase): listed by OmniPath ligrecextra
12. DHCR24 (Delta(24)-sterol reductase): listed by OmniPath ligrecextra
13. Digoxin: listed by MetaLinksDB; metabolite binding; score 800
14. LIPA (Lysosomal acid lipase/cholesteryl ester hydrolase): listed by OmniPath ligrecextra
15. Pristanic acid: listed by MEBOCOST; metabolite nuclear receptor
16. Stearic acid: listed by MetaLinksDB; metabolite binding; score 676
17. Ursolic acid: listed by MetaLinksDB; metabolite binding; score 465
18. all-trans-Retinoic acid: listed by MetaLinksDB; metabolite binding; score 801